CSNK1A1 protein (gene CSNK1A1, UniProt Q6PJ06, HMDBP09457, locus 5q32)

Organism: Homo sapiens
Type: enzyme
General function: Involved in protein kinase activity
Domains: Pkinase (PF00069)

Associated metabolites:
Adenosine triphosphate; ADP

Gene Ontology:
Function: protein kinase activity; protein serine/threonine kinase activity; transferase activity; transferase activity, transferring phosphorus-containing groups; kinase activity; nucleoside binding; purine nucleoside binding; adenyl nucleotide binding; adenyl ribonucleotide binding; atp binding; catalytic activity; binding
Process: phosphorylation; protein amino acid phosphorylation; metabolic process; phosphate metabolic process; phosphorus metabolic process; cellular metabolic process

References:
PMID 15489334